Regulated entity: MECP2
Type: protein
Organism: Homo sapiens
Identifier: P51608
Protein name: Methyl-CpG-binding protein 2

Curated causal relations that act on it:
- CHUK (Inhibitor of nuclear factor kappa-B kinase subunit alpha) up-regulates the activity of MECP2 by phosphorylation at Ser423 (EKMPRGGsLESDGCP).
  Evidence (PMID 22848609; Homo sapiens): Representative confocal micrographs of 4th day differentiating cultures are shown. (C) IKKα promotes MeCP2-dependent BDNF expression. The characterization of IKKα-mediated phosphorylation of MeCP2 at Ser421 and other residues and their effects on the activity of MeCP2 is a topic of current work in our laboratory.
- HIPK2 (Homeodomain-interacting protein kinase 2) up-regulates the activity of MECP2 by phosphorylation at Ser80 (AVPEASAsPKQRRSI).
  Evidence (PMID 19820693; Homo sapiens): Here, we identify the homeodomain-interacting protein kinase 2 (HIPK2) as a kinase that binds MeCP2 and phosphorylates it at Ser 80 in vitro and in vivo.
- MEF2C (Myocyte-specific enhancer factor 2C) increases the expression of MECP2 by transcriptional regulation (indirect).
  Evidence (PMID 20513142; Homo sapiens): Mutations in MEF2C from the 5q14.3q15 microdeletion syndrome region are a frequent cause of severe mental retardation and diminish MECP2 and CDKL5 expression In these patients we found diminished MECP2 and CDKL5 expression in vivo, and transcriptional reporter assays indicated that MEF2C mutations diminish synergistic transactivation of E-box promoters including that of MECP2 and CDKL5.
- miR-132 (microRNA) represses the expression of MECP2 by post transcriptional regulation (indirect).
  Evidence (PMID 23132946; Mus musculus): In human leukemic cells with MLL rearrangements (e.g., MONOMAC-6 and THP-1 cells), we found that ectopic expression of miR-495 could significantly inhibit cell growth/proliferation and increase apoptosis while decreasing cell viability.
- CDKL5 (Cyclin-dependent kinase-like 5) acts, with unknown effect, on MECP2 by phosphorylation.
  Evidence (PMID 16935860; in vitro): Phosphorylation assays performed with the wild-type protein confirm its capability to mediate the modification of MeCP2 in vitro, whereas Rett missense mutations within the conserved catalytic domain abrogate or significantly impair the enzymatic activity